# mmu-miR-452-3p

Organism: Mus musculus
Source: miRTarBase
Content: experimentally tested microRNA to target interactions; genes are those of the organism named

Weak evidence from HITS-CLIP, PMID 19536157 (1):
Ephb3

Weak evidence from HITS-CLIP, PMID 21258322 (12):
- Csnk1e (casein kinase 1, epsilon)
- Tango6 (transport and golgi organization 6)
- Eid2b (EP300 interacting inhibitor of differentiation 2B)
- Denr (density-regulated protein)
- Stambp (STAM binding protein)
- Hlcs (holocarboxylase synthetase (biotin- [propriony-Coenzyme A-carboxylase (ATP-hydrolysing)] ligase))
- Polr1e (polymerase (RNA) I polypeptide E)
- Vmp1 (vacuole membrane protein 1)
- Dhdh (dihydrodiol dehydrogenase)
- Grap2 (GRB2-related adaptor protein 2)
- Nfib (nuclear factor I/B)
- Lcorl (ligand dependent nuclear receptor corepressor-like)

Weak evidence from HITS-CLIP, PMID 23142080 (5):
- Celf2 (CUGBP, Elav-like family member 2)
- Mtf1 (metal response element binding transcription factor 1)
- Nacc1 (nucleus accumbens associated 1, BEN and BTB (POZ) domain containing)
- Sema6d (sema domain, transmembrane domain (TM), and cytoplasmic domain, (semaphorin) 6D)
- Ube2k (ubiquitin-conjugating enzyme E2K)

Weak evidence from HITS-CLIP, PMID 23597149 (2):
Bbx, Wrn

Weak evidence from HITS-CLIP, PMID 25083871 (6):
- Arl5a (ADP-ribosylation factor-like 5A)
- Armc1 (armadillo repeat containing 1)
- Usp54 (ubiquitin specific peptidase 54)
- Senp1 (SUMO1/sentrin specific peptidase 1)
- Elk4 (ETS transcription factor ELK4)
- Samd4 (sterile alpha motif domain containing 4)
